SRGAP2: pathway-derived functional interactions
Reactome functional interaction network. Organism: Homo sapiens.

SRGAP2 acts on [catalysis, same complex, shared input] RAC1.
SRGAP2 acts on [catalysis] CDC42.
SRGAP2 is functionally linked, without direction, to [same complex, shared input] ACTB, ACTG1, FMNL1, ROBO1, SLIT2.